MNXR146096: protochlorophyllide reductase

Reaction: hnu (MNXM517) + NADPH (MNXM738702) + protochlorophyllide a (MNXM738919) = NADP(+) (MNXM5) + chlorophyllide a (MNXM735407)
Not balanced or not checked.
EC numbers: 1.3.1.33 (protochlorophyllide reductase)

The same reaction in each source database:
- MetaCyc RXN1F-10: chlorophyllide a + NADP+ <= protochlorophyllide a + NADPH + H+ + hν
